Organism: Acidithiobacillus ferrooxidans (strain ATCC 53993 / BNL-5-31) (Leptospirillum ferrooxidans (ATCC 53993))

Sub-pathway: L-tryptophan from chorismate
Step 2 of 5: Anthranilate phosphoribosyltransferase, gene trpD (Lferr_2844), UniProt B5ERI3, EC 2.4.2.18
  N-(5-phospho-beta-D-ribosyl)anthranilate + diphosphate = 5-phospho-alpha-D-ribose 1-diphosphate + anthranilate [RHEA:11768]
  Cofactors: Mg(2+)
  Evidence for the pathway: by sequence model
Step 4 of 5: Indole-3-glycerol phosphate synthase, gene trpC (Lferr_2843), UniProt B5ERI2, EC 4.1.1.48
  1-(2-carboxyphenylamino)-1-deoxy-D-ribulose 5-phosphate + H(+) = (1S,2R)-1-C-(indol-3-yl)glycerol 3-phosphate + CO2 + H2O [RHEA:23476]
  Evidence for the pathway: by sequence model
Step 5 of 5: Tryptophan synthase alpha chain, gene trpA (Lferr_1726), UniProt B5EK17, EC 4.2.1.20
  (1S,2R)-1-C-(indol-3-yl)glycerol 3-phosphate + L-serine = D-glyceraldehyde 3-phosphate + L-tryptophan + H2O [RHEA:10532]
  Function: The alpha subunit is responsible for the aldol cleavage of indoleglycerol phosphate to indole and glyceraldehyde 3-phosphate.
  Evidence for the pathway: by sequence model
Step 5 of 5: Tryptophan synthase beta chain, gene trpB (Lferr_1727), UniProt B5EK18, EC 4.2.1.20
  (1S,2R)-1-C-(indol-3-yl)glycerol 3-phosphate + L-serine = D-glyceraldehyde 3-phosphate + L-tryptophan + H2O [RHEA:10532]
  Cofactors: pyridoxal 5'-phosphate
  Evidence for the pathway: by sequence model

Pathway: L-tryptophan biosynthesis (amino-acid biosynthesis) in Acidithiobacillus ferrooxidans (strain ATCC 53993 / BNL-5-31) (Leptospirillum ferrooxidans (ATCC 53993)).
